Equation: 5-carboxyamino-1-(5-phospho-D-ribosyl)imidazole + H(+) = 5-amino-1-(5-phospho-D-ribosyl)imidazole-4-carboxylate
Participants:
- 5-carboxyamino-1-(5-phospho-D-ribosyl)imidazole [5-carboxylatoamino-1-(5-O-phosphonato-D-ribosyl)imidazole(3−)]: CHEBI:58730; formula C9H11N3O9P, charge -3; SMILES O=C([O-])Nc1cncn1[C@@H]1O[C@H](COP(=O)([O-])[O-])[C@@H](O)[C@H]1O
- H(+) [hydron]: CHEBI:15378; formula H, charge 1; SMILES [H+]
- 5-amino-1-(5-phospho-D-ribosyl)imidazole-4-carboxylate [5-amino-1-(5-phosphonato-D-ribosyl)imidazolium-4-carboxylate(2−)]: CHEBI:77657; formula C9H12N3O9P, charge -2; SMILES Nc1c(C(=O)[O-])[nH+]cn1[C@@H]1O[C@H](COP(=O)([O-])[O-])[C@@H](O)[C@H]1O
Reaction SMILES (left to right): O=C([O-])NC1=CN=CN1[C@@H]1O[C@H](COP(=O)([O-])[O-])[C@@H](O)[C@H]1O.[H+]>>NC1=C(C(=O)[O-])[NH+]=CN1[C@@H]1O[C@H](COP(=O)([O-])[O-])[C@@H](O)[C@H]1O
Status: approved, chemically balanced.

Enzymes curated in Swiss-Prot (25 proteins, 25 organisms):
- Escherichia coli (strain K12): purE (P0AG18; experimental; PMID:10074353, PMID:8117684)
- Aliivibrio fischeri (strain ATCC 700601 / ES114) (Vibrio fischeri): purE (Q5E1R4; by sequence model)
- Aquifex aeolicus (strain VF5): purE (O67239; by sequence model)
- Bacillus subtilis (strain 168): purE (P12044; by sequence model)
- Brucella melitensis biotype 1 (strain ATCC 23456 / CCUG 17765 / NCTC 10094 / 16M): purE (P52558; by sequence model)
- Brucella suis biovar 1 (strain 1330): purE (Q8FYW3; by sequence model)
- Corynebacterium ammoniagenes (Brevibacterium ammoniagenes): purE (Q44679; by sequence model)
- Escherichia coli O157:H7: purE (P0AG19; by sequence model)
- Haemophilus influenzae (strain ATCC 51907 / DSM 11121 / KW20 / Rd): purE (P43849; by sequence model)
- Methanobrevibacter smithii: purE (P22348; by sequence model)
- Methanocaldococcus jannaschii (strain ATCC 43067 / DSM 2661 / JAL-1 / JCM 10045 / NBRC 100440) (Methanococcus jannaschii): purE (Q58033; by sequence model)
- Methanothermobacter thermautotrophicus (strain ATCC 29096 / DSM 1053 / JCM 10044 / NBRC 100330 / Delta H) (Methanobacterium thermoautotrophicum): purE (P41654; by sequence model)
- Mycobacterium leprae (strain TN): purE (P46702; by sequence model)
- Mycobacterium tuberculosis (strain ATCC 25618 / H37Rv): purE (P9WHM1; by sequence model)
- Mycobacterium tuberculosis (strain CDC 1551 / Oshkosh): purE (P9WHM0; by sequence model)
- Pseudomonas aeruginosa (strain ATCC 15692 / DSM 22644 / CIP 104116 / JCM 14847 / LMG 12228 / 1C / PRS 101 / PAO1): purE (P72157; by sequence model)
- Pyrococcus abyssi (strain GE5 / Orsay): purE (Q9UY68; by sequence model)
- Pyrococcus horikoshii (strain ATCC 700860 / DSM 12428 / JCM 9974 / NBRC 100139 / OT-3): purE (O58058; by sequence model)
- Saccharolobus solfataricus (strain ATCC 35092 / DSM 1617 / JCM 11322 / P2) (Sulfolobus solfataricus): purE (O06456; by sequence model)
- Synechocystis sp. (strain ATCC 27184 / PCC 6803 / Kazusa): purE (Q55498; by sequence model)
- Thermotoga maritima (strain ATCC 43589 / DSM 3109 / JCM 10099 / NBRC 100826 / MSB8): purE (Q9WYS7; by sequence model)
- Vibrio cholerae serotype O1 (strain ATCC 39315 / El Tor Inaba N16961): purE (Q9KVT7; by sequence model)
- Vibrio parahaemolyticus serotype O3:K6 (strain RIMD 2210633): purE (Q87KE1; by sequence model)
- Vibrio vulnificus (strain CMCP6): purE (Q8DDD7; by sequence model)
- Vibrio vulnificus (strain YJ016): purE (Q7MGL2; by sequence model)

Literature: PMID:1534690, PMID:10574791, PMID:10074353

Enzyme classification: EC 5.4.99.18, 5-(carboxyamino)imidazole ribonucleotide mutase
Gene Ontology function: GO:0034023 5-(carboxyamino)imidazole ribonucleotide mutase activity
Cross-references: EcoCyc RXN0-743; MetaCyc RXN0-743; KEGG R07405
Rhea entry RHEA:13193.
